MNXR204085: reaction in the MetaNetX namespace

Reaction: UDP (MNXM1102128) + Type IB glycolipid (MNXM1563981) = UDP-alpha-D-galactose (MNXM1104754) + Type IH glycolipid (MNXM1563972)
Not balanced or not checked.
Compounds:
- UDP (MNXM1102128; chebi:58223), C9H11N2O12P2, charge -3, SMILES O=C1C=CN([C@@H]2O[C@H](COP(=O)([O-])OP(=O)([O-])[O-])[C@@H](O)[C@H]2O)C(=O)N1
- Type IB glycolipid (MNXM1563981; vmhM:galfucgalacglcgalgluside_hs), C57H99N2O32*, charge 0, SMILES [*]C(=O)N[C@@H](CO[C@@H]1O[C@H](CO)[C@@H](O[C@@H]2O[C@H](CO)[C@H](O)[C@H](O[C@@H]3O[C@H](CO)[C@@H](O)[C@H](O[C@@H]4O[C@H](CO)[C@H](O)[C@H](O[C@H]5O[C@H](CO)[C@H](O)[C@H](O)[C@H]5O)[C@H]4O[C@@H]4O[C@@H](C)[C@@H](O)[C@@H](O)[C@@H]4O)[C@H]3NC(C)=O)[C@H]2O)[C@H](O)[C@H]1O)[C@H](O)/C=C/CCCCCCCCCCCCC
- UDP-alpha-D-galactose (MNXM1104754; chebi:66914), C15H22N2O17P2, charge -2, SMILES O=C1C=CN([C@@H]2O[C@H](COP(=O)([O-])OP(=O)([O-])O[C@H]3O[C@H](CO)[C@H](O)[C@H](O)[C@H]3O)[C@@H](O)[C@H]2O)C(=O)N1
- Type IH glycolipid (MNXM1563972; vmhM:fucgalacglcgalgluside_hs), C51H89N2O27*, charge 0, SMILES [*]C(=O)N[C@@H](CO[C@@H]1O[C@H](CO)[C@@H](O[C@@H]2O[C@H](CO)[C@H](O[C@@H]3O[C@H](CO)[C@@H](O)[C@H](O[C@@H]4O[C@H](CO)[C@H](O)[C@H](O)[C@H]4O[C@@H]4O[C@@H](C)[C@@H](O)[C@@H](O)[C@@H]4O)[C@H]3NC(C)=O)[C@H](O)[C@H]2O)[C@H](O)[C@H]1O)[C@H](O)/C=C/CCCCCCCCCCCCC

The same reaction in each source database:
- VMH ABO2g: UDP-D-galactose(2-) + Type IH glycolipid => h + UDP + Type IB glycolipid
